Serotonin
Caenorhabditis elegans, Comparative Toxicogenomics Database, MeSH D012701

Interactions in context:
- AMX-2 gene mutant form inhibits the reaction [GRK-2 gene mutant form results in decreased abundance of Serotonin] (PMID 28213524)
- AMX-2 protein results in increased metabolism of Serotonin (PMID 28213524)
- [GRK-2 protein results in increased expression of and binds to and results in increased phosphorylation of AMX-2 protein] which affects the metabolism of Serotonin (PMID 28213524)
- EGL-30 protein results in increased susceptibility to Serotonin (PMID 15654117)
- GRK-2 gene mutant form results in increased metabolism of and results in decreased abundance of Serotonin (PMID 28213524)
- Dopamine inhibits the reaction [Serotonin binds to and results in increased activity of MOD-1 protein] (PMID 15654117)
- Serotonin binds to and results in increased activity of MOD-1 protein (PMID 15654117)
- MOD-5 protein results in increased uptake of Serotonin (PMID 11487610)
- SER-1 gene mutant form results in decreased susceptibility to Serotonin (PMID 28213524)
- SER-1 protein results in increased susceptibility to Serotonin (PMID 15654117)
- Serotonin binds to and results in increased activity of SER-4 protein (PMID 28188220)

Effects on cell and tissue processes:
- [Serotonin co-treated with Dopamine] inhibits the reaction [CAT-4 protein affects the reaction [glyceryl 2-arachidonate results in decreased forward locomotion]], in Body Regions (PMID 30886012)
- Serotonin inhibits the reaction [CAT-4 protein affects the reaction [glyceryl 2-arachidonate results in decreased forward locomotion]], in Body Regions (PMID 30886012)
- [amyloid beta-protein (1-42) results in increased susceptibility to Serotonin] which results in decreased locomotion involved in locomotory behavior, in Neurons (PMID 33045309)
- ferulic acid inhibits the reaction [[amyloid beta-protein (1-42) results in increased susceptibility to Serotonin] which results in decreased locomotion involved in locomotory behavior], in Neurons (PMID 33045309)
- Serotonin results in decreased locomotory behavior, in Body Regions (PMID 28188220)
- Serotonin results in increased oviposition (PMID 23770692)
- Serotonin inhibits the reaction [GRK-2 gene mutant form results in decreased positive regulation of oviposition], in Neurons (PMID 28213524)
- Serotonin results in increased positive regulation of oviposition, in Neurons (PMID 28213524)
- [glyceryl 2-arachidonate results in increased serotonin metabolic process] which results in increased abundance of Serotonin, in Tissues (PMID 28188220)
